Reaction: Cholesterol-Ester-13,16,19-Doco + H2O = cholesterol + 13,16,19-Docosatrienoic acid
Not balanced or not checked.
Compounds:
- Cholesterol-Ester-13,16,19-Doco (MNXM1092241; biggM:M01460)
- H2O (WATER; mnx:WATER), H2O, charge 0, SMILES [H]O[H]
- cholesterol (MNXM726122; chebi:16113), C27H46O, charge 0, SMILES CC(C)CCC[C@@H](C)[C@H]1CC[C@H]2[C@@H]3CC=C4C[C@@H](O)CC[C@]4(C)[C@H]3CC[C@]12C
- 13,16,19-Docosatrienoic acid (MNXM729337; chebi:80549), C22H38O2, charge 0, SMILES CC/C=C/C/C=C/C/C=C/CCCCCCCCCCCC(=O)O

The same reaction in each source database:
- BiGG: H+ + Chsterol c + 13Z,16Z,19Z-Docosatrienoic Acid = H2O H2O + Cholesterol-Ester-13,16,19-Doco

Names: Steryl-Ester Acylhydrolase

Source identifiers: BiGG HMR_3729
MetaNetX MNXR158805
